Possible Homo sapiens genes, matched automatically to the figure's text: MICU1

Caption: Proposed model for the function of CalG in the calcimycin biosynthetic pathway. Cezomycin was activated to form cezomycin-CoA and then modified to generate calcimycin. The hydrolysis of cezomycin-CoA by CalG leads to the accumulation of cezomycin under conditions of low levels of available nitrogen.
Paper: Recycling of Overactivated Acyls by a Type II Thioesterase during Calcimycin Biosynthesis in Streptomyces chartreusis NRRL 3882. Hao Wu, et al. Appl Environ Microbiol. 2018 Jun 15;84(12):e00587-18. PMC5981075, F5
Pathway figure: Proposed model for the function of CalG in the calcimycin biosynthetic pathway
